# Estrogen receptor antagonist/modulator
KEGG drug group DG01619

Class:
* Hormonal agent

Members:
* Selective estrogen receptor modulator
* DG00476  Raloxifene
* D08465  Raloxifene (INN)
* D02217  Raloxifene hydrochloride (JAN/USP)  <JP/US>
* D10606  Raloxifene hydrochloride hydrate (JAN)  <JP>
* D03062  Bazedoxifene acetate (JAN/USAN)  <JP>
* D04672  Lasofoxifene tartrate (JAN/USAN)
* D08958  Ospemifene (INN/USAN/BAN)  <US>
* D01161  Fulvestrant (JAN/USP/INN)  <JP/US>
* D12049  Camizestrant (JAN/USAN)  <JP/US>
* DG03318  Giredestrant
* D11961  Giredestrant (USAN/INN)
* D12943  Giredestrant tartrate (JAN/USAN)
* D09834  Levormeloxifene fumarate (JAN)
* D10008  Fispemifene (USAN/INN)
* Tamoxifen
* D08559  Tamoxifen (INN)
* D00966  Tamoxifen citrate (JP19/USP)  <JP/US>
* Toremifene
* D08620  Toremifene (INN)
* D00967  Toremifene citrate (JAN/USAN)  <JP/US>
* Elacestrant
* D11671  Elacestrant (USAN/INN)
* D11672  Elacestrant hydrochloride (USAN)  <US>
* D01281  Cyclofenil (JAN/INN)  <JP>
* Clomifene
* D07726  Clomifene (INN)
* D00962  Clomiphene citrate (USP); Clomifene citrate (JP19)  <JP/US>
* D08301  Ormeloxifene (INN)
* Droloxifene
* D03911  Droloxifene (USAN/INN)
* D03912  Droloxifene citrate (USAN)
* D01853  Miproxifene phosphate (JAN)
* D02758  Acolbifene hydrochloride (USAN)
* D02993  Arzoxifene hydrochloride (USAN)
* D04496  Idoxifene (USAN/INN)
* D05106  Nafoxidine hydrochloride (USAN)
* D05192  Nitromifene citrate (USAN)
* D06084  Tesmilifene hydrochloride (USAN)
* D06245  Trioxifene mesylate (USAN)
* D06551  Afimoxifene (USAN/INN)
* D09380  Sivifene (USAN/INN)
* D09037  Zuclomiphene (USAN)
